Cyp3a13 (MGI:MGI:88610)
Organism: Mus musculus
Type: Gene Ontology causal activity model

Annotated activities:
- Cyp3a13 acts causally upstream of or within positive regulation of gene expression [PMID 18794335]